# Lysine regulon

Organism: Clostridium kluyveri DSM 555
Source: RegPrecise 3
Regulator type: RNA regulatory element
Size: 3 genes in 2 operons
Method: comparative genomics reconstruction; positions are relative to the first gene's start codon

Regulated operons:
- lysP. Element: TTTAAGATAGAGGTG... at -295 (score 105.9). Genes: lysP (CKL_1545): Lysine-specific permease.
- lysC-lysA. Element: CCTAGGGTAGAGGTG... at -401 (score 97.2). Genes: lysC (CKL_0607): Aspartokinase (EC 2.7.2.4); lysA (CKL_0608): Diaminopimelate decarboxylase (EC 4.1.1.20).

Biological process: Lysine biosynthesis
Effector: Lysine
Regulator family: RF00168
Regulog: Lysine - Clostridiaceae
